Caption: Mechanisms of HIF activation in cancer. Hypoxia is a common mechanism of HIF activation in cancer. Low oxygen tensions inhibit both prolyl-4-hydroxylase domain (PHD) and factor inhibiting HIF-1 (FIH-1) activity, which negatively regulates HIF stability and cofactor (p300/CBP) recruitment, respectively. Under normoxic conditions, PHD enzymes (PHD 1–3) utilize oxygen as a substrate to hydroxylate key proline residues located within the HIF-α ODD domain. This hydroxylation event mediates pVHL binding and subsequent ubiquitination and degradation by the 26S proteasome. Under conditions of hypoxia or loss of pVHL, HIF-α is stabilized and translocates to the nucleus where it heterodimerizes with ARNT and binds to hypoxia response elements (HREs) within regulatory regions of target genes. The HIF heterodimer activates gene expression at these sites upon cofactor (p300/CBP) recruitment. The interaction between HIF and p300 is regulated in an oxygen-dependent manner by FIH. FIH uses oxygen to hydroxylate asparagine residues within the HIF-α C-terminal transactivation domain, thereby preventing p300 binding. HIF activity can also be induced in tumor cells through activation of the PI-3 kinase/Akt-signaling pathway. Growth factor signaling, oncogenic Ras activation, or inhibition of negative regulators, including PTEN and TSC2 can activate the PI-3 kinase/Akt pathway and induce HIF activity in tumor cells
Paper: The role of hypoxia-inducible factors in tumorigenesis. EB Rankin, et al. Cell Death Differ. ;15(4):678-685. PMC3050610, F2
Pathway figure: HIF activation in cancer
